MicroRNA targetome suggests aberrant upregulation of cell cycle regulators in AD brains
Molecular network analysis of human microRNA targetome: from cancers to Alzheimer’s disease. Jun-ichi Satoh. BioData Min. 2012;5:17-17. PMC3492042, F8

MicroRNA targetome suggests aberrant upregulation of cell cycle regulators in AD brains. The set of 662 targets for 22 downregluated miRNAs in AD brains versus normal control brains (GSE16759) were imported into the Functional Annotation tool of DAVID to identify relevant KEGG pathways. The cell cycle pathway (hsa04110) (p = 1.51E-5) is shown. The orange nodes represent the genes theoretically upregulated in AD brains.

Possible Homo sapiens genes, matched automatically to the figure's text: RAD21, CSK, SKP2, BUB1, BUB3, PCNA, CDK2, CDK7, MYT1, ORC2
